Organism: Colwellia psychrerythraea (strain 34H / ATCC BAA-681) (Vibrio psychroerythus)

Sub-pathway: heme O from protoheme
Step 1 of 1: Protoheme IX farnesyltransferase, gene cyoE (CPS_0229), UniProt Q48AB7, EC 2.5.1.141
  heme b + (2E,6E)-farnesyl diphosphate + H2O = Fe(II)-heme o + diphosphate [RHEA:28070]
  Location: Cell inner membrane; Multi-pass membrane protein
  Evidence for the pathway: by sequence model

Pathway: heme O biosynthesis (porphyrin-containing compound metabolism) in Colwellia psychrerythraea (strain 34H / ATCC BAA-681) (Vibrio psychroerythus).
